One subsystem of iECBD_1354, a genome-scale metabolic model of Escherichia coli 'BL21-Gold(DE3)pLysS AG': 329 reactions and 247 genes (part 1 of 2).

- 1,2-Diacyl-sn-glycerol (didodecanoyl, n-C12:0) [periplasm] -> 1,2-Diacyl-sn-glycerol (didodecanoyl, n-C12:0) [cytosol]. 1,2 diacylglycerol transport via flipping (periplasm to cytoplasm, n-C12:0), no gene assigned.
- 1,2-Diacyl-sn-glycerol (ditetradecanoyl, n-C14:0) [periplasm] -> 1,2-Diacyl-sn-glycerol (ditetradecanoyl, n-C14:0) [cytosol]. 1,2 diacylglycerol transport via flipping (periplasm to cytoplasm, n-C14:0), no gene assigned.
- 1,2-Diacyl-sn-glycerol (ditetradec-7-enoyl, n-C14:1) [periplasm] -> 1,2-Diacyl-sn-glycerol (ditetradec-7-enoyl, n-C14:1) [cytosol]. 1,2 diacylglycerol transport via flipping (periplasm to cytoplasm, n-C14:1), no gene assigned.
- 1,2-Diacyl-sn-glycerol (dihexadecanoyl, n-C16:0) [periplasm] -> 1,2-Diacyl-sn-glycerol (dihexadecanoyl, n-C16:0) [cytosol]. 1,2 diacylglycerol transport via flipping (periplasm to cytoplasm, n-C16:0), no gene assigned.
- 1,2-Diacyl-sn-glycerol (dihexadec-9-enoyl, n-C16:1) [periplasm] -> 1,2-Diacyl-sn-glycerol (dihexadec-9-enoyl, n-C16:1) [cytosol]. 1,2 diacylglycerol transport via flipping (periplasm to cytoplasm, n-C16:1), no gene assigned.
- 1,2-Diacyl-sn-glycerol (dioctadecanoyl, n-C18:0) [periplasm] -> 1,2-Diacyl-sn-glycerol (dioctadecanoyl, n-C18:0) [cytosol]. 1,2 diacylglycerol transport via flipping (periplasm to cytoplasm, n-C18:0), no gene assigned.
- 1,2-Diacyl-sn-glycerol (dioctadec-11-enoyl, n-C18:1) [periplasm] -> 1,2-Diacyl-sn-glycerol (dioctadec-11-enoyl, n-C18:1) [cytosol]. 1,2 diacylglycerol transport via flipping (periplasm to cytoplasm, n-C18:1), no gene assigned.
- (R)-Propane-1,2-diol [periplasm] <-> (R)-Propane-1,2-diol [cytosol]. (R)-Propane-1,2-diol facilitated transport (periplasm), no gene assigned.
- (S)-Propane-1,2-diol [periplasm] <-> (S)-Propane-1,2-diol [cytosol]. (S)-Propane-1,2-diol facilitated transport (periplasm), no gene assigned.
- 1,4-alpha-D-glucan [periplasm] + ATP [cytosol] + H2O [cytosol] -> 1,4-alpha-D-glucan [cytosol] + ADP [cytosol] + H+ [cytosol] + Phosphate [cytosol]. 1,4-alpha-D-glucan transport via ABC system (periplasm), encoded by ECBD_4002 and ECBD_4003 and ECBD_4004 and ECBD_4000.
- 2,3-diaminopropionate [periplasm] + H+ [periplasm] -> 2,3-diaminopropionate [cytosol] + H+ [cytosol]. 2,3-diaminopropionate transport in via proton symport, no gene assigned.
- 2-dodecanoyl-sn-glycerol 3-phosphate [periplasm] -> 2-dodecanoyl-sn-glycerol 3-phosphate [cytosol]. 2-Acyl-sn-glycero-3-phosphatidate (n-C12:0) transporter via facilitated diffusion (periplasm), encoded by ECBD_0889.
- 2-tetradecanoyl-sn-glycerol 3-phosphate [periplasm] -> 2-tetradecanoyl-sn-glycerol 3-phosphate [cytosol]. 2-Acyl-sn-glycero-3-phosphatidate (n-C14:0) transporter via facilitated diffusion (periplasm), encoded by ECBD_0889.
- 2-tetradec-7-enoyl-sn-glycerol 3-phosphate [periplasm] -> 2-tetradec-7-enoyl-sn-glycerol 3-phosphate [cytosol]. 2-Acyl-sn-glycero-3-phosphatidate (n-C14:1) transporter via facilitated diffusion (periplasm), encoded by ECBD_0889.
- 2-hexadecanoyl-sn-glycerol 3-phosphate [periplasm] -> 2-hexadecanoyl-sn-glycerol 3-phosphate [cytosol]. 2-Acyl-sn-glycero-3-phosphatidate (n-C16:0) transporter via facilitated diffusion (periplasm), encoded by ECBD_0889.
- 2-hexadec-9-enoyl-sn-glycerol 3-phosphate [periplasm] -> 2-hexadec-9-enoyl-sn-glycerol 3-phosphate [cytosol]. 2-Acyl-sn-glycero-3-phosphatidate (n-C16:1) transporter via facilitated diffusion (periplasm), encoded by ECBD_0889.
- 2-octadecanoyl-sn-glycerol 3-phosphate [periplasm] -> 2-octadecanoyl-sn-glycerol 3-phosphate [cytosol]. 2-Acyl-sn-glycero-3-phosphatidate (n-C18:0) transporter via facilitated diffusion (periplasm), encoded by ECBD_0889.
- 2-octadec-11-enoyl-sn-glycerol 3-phosphate [periplasm] -> 2-octadec-11-enoyl-sn-glycerol 3-phosphate [cytosol]. 2-Acyl-sn-glycero-3-phosphatidate (n-C18:1) transporter via facilitated diffusion (periplasm), encoded by ECBD_0889.
- 2-Acyl-sn-glycero-3-phosphoethanolamine (n-C12:0) [periplasm] -> 2-Acyl-sn-glycero-3-phosphoethanolamine (n-C12:0) [cytosol]. 2-Acyl-sn-glycero-3-phosphoethanolamine (n-C12:0) transporter via facilitated diffusion (periplasm), encoded by ECBD_0889.
- 2-Acyl-sn-glycero-3-phosphoethanolamine (n-C14:0) [periplasm] -> 2-Acyl-sn-glycero-3-phosphoethanolamine (n-C14:0) [cytosol]. 2-Acyl-sn-glycero-3-phosphoethanolamine (n-C14:0) transporter via facilitated diffusion (periplasm), encoded by ECBD_0889.
- 2-Acyl-sn-glycero-3-phosphoethanolamine (n-C14:1) [periplasm] -> 2-Acyl-sn-glycero-3-phosphoethanolamine (n-C14:1) [cytosol]. 2-Acyl-sn-glycero-3-phosphoethanolamine (n-C14:1) transporter via facilitated diffusion (periplasm), encoded by ECBD_0889.
- 2-Acyl-sn-glycero-3-phosphoethanolamine (n-C16:0) [periplasm] -> 2-Acyl-sn-glycero-3-phosphoethanolamine (n-C16:0) [cytosol]. 2-Acyl-sn-glycero-3-phosphoethanolamine (n-C16:0) transporter via facilitated diffusion (periplasm), encoded by ECBD_0889.
- 2-Acyl-sn-glycero-3-phosphoethanolamine (n-C16:1) [periplasm] -> 2-Acyl-sn-glycero-3-phosphoethanolamine (n-C16:1) [cytosol]. 2-Acyl-sn-glycero-3-phosphoethanolamine (n-C16:1) transporter via facilitated diffusion (periplasm), encoded by ECBD_0889.
- 2-Acyl-sn-glycero-3-phosphoethanolamine (n-C18:0) [periplasm] -> 2-Acyl-sn-glycero-3-phosphoethanolamine (n-C18:0) [cytosol]. 2-Acyl-sn-glycero-3-phosphoethanolamine (n-C18:0) transporter via facilitated diffusion (periplasm), encoded by ECBD_0889.
- 2-Acyl-sn-glycero-3-phosphoethanolamine (n-C18:1) [periplasm] -> 2-Acyl-sn-glycero-3-phosphoethanolamine (n-C18:1) [cytosol]. 2-Acyl-sn-glycero-3-phosphoethanolamine (n-C18:1) transporter via facilitated diffusion (periplasm), encoded by ECBD_0889.
- 2-Acyl-sn-glycero-3-phosphoglycerol (n-C12:0) [periplasm] -> 2-Acyl-sn-glycero-3-phosphoglycerol (n-C12:0) [cytosol]. 2-Acyl-sn-glycero-3-phosphoglycerol (n-C12:0) transporter via facilitated diffusion (periplasm), encoded by ECBD_0889.
- 2-Acyl-sn-glycero-3-phosphoglycerol (n-C14:0) [periplasm] -> 2-Acyl-sn-glycero-3-phosphoglycerol (n-C14:0) [cytosol]. 2-Acyl-sn-glycero-3-phosphoglycerol (n-C14:0) transporter via facilitated diffusion (periplasm), encoded by ECBD_0889.
- 2-Acyl-sn-glycero-3-phosphoglycerol (n-C14:1) [periplasm] -> 2-Acyl-sn-glycero-3-phosphoglycerol (n-C14:1) [cytosol]. 2-Acyl-sn-glycero-3-phosphoglycerol (n-C14:1) transporter via facilitated diffusion (periplasm), encoded by ECBD_0889.
- 2-Acyl-sn-glycero-3-phosphoglycerol (n-C16:0) [periplasm] -> 2-Acyl-sn-glycero-3-phosphoglycerol (n-C16:0) [cytosol]. 2-Acyl-sn-glycero-3-phosphoglycerol (n-C16:0) transporter via facilitated diffusion (periplasm), encoded by ECBD_0889.
- 2-Acyl-sn-glycero-3-phosphoglycerol (n-C16:1) [periplasm] -> 2-Acyl-sn-glycero-3-phosphoglycerol (n-C16:1) [cytosol]. 2-Acyl-sn-glycero-3-phosphoglycerol (n-C16:1) transporter via facilitated diffusion (periplasm), encoded by ECBD_0889.
- 2-Acyl-sn-glycero-3-phosphoglycerol (n-C18:0) [periplasm] -> 2-Acyl-sn-glycero-3-phosphoglycerol (n-C18:0) [cytosol]. 2-Acyl-sn-glycero-3-phosphoglycerol (n-C18:0) transporter via facilitated diffusion (periplasm), encoded by ECBD_0889.
- 2-Acyl-sn-glycero-3-phosphoglycerol (n-C18:1) [periplasm] -> 2-Acyl-sn-glycero-3-phosphoglycerol (n-C18:1) [cytosol]. 2-Acyl-sn-glycero-3-phosphoglycerol (n-C18:1) transporter via facilitated diffusion (periplasm), encoded by ECBD_0889.
- 5-Dehydro-D-gluconate [periplasm] + H+ [periplasm] <-> 5-Dehydro-D-gluconate [cytosol] + H+ [cytosol]. 5-Dehydro-D-gluconate transport via proton symport, reversible (periplasm), encoded by ECBD_3771.
- 5-Methylthio-D-ribose [cytosol] + H+ [cytosol] -> 5-Methylthio-D-ribose [periplasm] + H+ [periplasm]. 5-Methylthio-D-ribose transport via proton symport (periplasm), no gene assigned.
- 3-Hydroxypropanoate [cytosol] + H+ [cytosol] -> 3-Hydroxypropanoate [periplasm] + H+ [periplasm]. 3-hydroxypropionate transport via proton symport (periplasm), no gene assigned.
- Acetoacetate [periplasm] + H+ [periplasm] <-> Acetoacetate [cytosol] + H+ [cytosol]. Acetoacetate transport via proton symport  (periplasm), encoded by ECBD_1436.
- Acetaldehyde [periplasm] <-> Acetaldehyde [cytosol]. Acetaldehyde reversible transport (periplasm), spontaneous (no gene).
- Acetate [periplasm] + Sodium [periplasm] -> Acetate [cytosol] + Sodium [cytosol]. Na+/Acetate symport (periplasm), encoded by ECBD_3965.
- Acetate [periplasm] + H+ [periplasm] <-> Acetate [cytosol] + H+ [cytosol]. Acetate reversible transport via proton symport (periplasm), no gene assigned.
- Adenine [periplasm] + H+ [periplasm] <-> Adenine [cytosol] + H+ [cytosol]. Adenine transport via proton symport (reversible) (periplasm), encoded by ECBD_0070 or ECBD_0039.
- N-Acetyl-D-glucosamine [periplasm] + Phosphoenolpyruvate [cytosol] -> N-Acetyl-D-glucosamine 6-phosphate [cytosol] + Pyruvate [cytosol]. N-Acetyl-D-glucosamine transport via PEP:Pyr PTS  (periplasm), encoded by (ECBD_1264 and ECBD_2500 and ECBD_1266 and ECBD_1265) or (ECBD_2983 and ECBD_1266 and ECBD_1265).
- H+ [periplasm] + Pyruvate [periplasm] <-> H+ [cytosol] + Pyruvate [cytosol]. Pyruvate reversible transport via proton symport (periplasm), no gene assigned.
- Adenosine [periplasm] + H+ [periplasm] -> Adenosine [cytosol] + H+ [cytosol]. Adenosine transport in via proton symport (periplasm), encoded by nupG or ECBD_1280.
- N-Acetyl-D-mannosamine [periplasm] + Phosphoenolpyruvate [cytosol] -> N-Acetyl-D-mannosamine 6-phosphate [cytosol] + Pyruvate [cytosol]. N-acetyl-D-mannosamine transport via PTS  (periplasm), encoded by ECBD_1824 and ECBD_1823 and ECBD_1822 and ECBD_1266 and ECBD_1265.
- Adenosylcobalamin [periplasm] + ATP [cytosol] + H2O [cytosol] -> Adenosylcobalamin [cytosol] + ADP [cytosol] + H+ [cytosol] + Phosphate [cytosol]. Adenosylcobalamin transport via ABC system (periplasm), encoded by ECBD_1934 and ECBD_1936 and ECBD_3460.
- N-Acetylmuramate [periplasm] + Phosphoenolpyruvate [cytosol] -> N-acetylmuramate 6-phosphate [cytosol] + Pyruvate [cytosol]. N-acetylmuramate transport via PEP:Pyr PTS (periplasm), encoded by ECBD_1264 and ECBD_1252 and ECBD_1266 and ECBD_1265.
- N-Acetylneuraminate [periplasm] + H+ [periplasm] -> N-Acetylneuraminate [cytosol] + H+ [cytosol]. N-acetylneuraminate proton symport (periplasm), encoded by ECBD_0523.
- O-Acetyl-L-serine [cytosol] -> O-Acetyl-L-serine [periplasm]. O-Acetyl-L-serine export via facilitated transport, encoded by ECBD_1102 or ECBD_2107.
- 2-Oxoglutarate [periplasm] + H+ [periplasm] <-> 2-Oxoglutarate [cytosol] + H+ [cytosol]. 2-oxoglutarate reversible transport via symport (periplasm), encoded by ECBD_1093.
- D-Alanyl-D-alanine [periplasm] + ATP [cytosol] + H2O [cytosol] -> ADP [cytosol] + D-Alanyl-D-alanine [cytosol] + H+ [cytosol] + Phosphate [cytosol]. D-alanyl-D-alanine (DalaDala) transport via ABC system (periplasm), encoded by (ECBD_2152 and ECBD_2153 and ECBD_2154 and ECBD_2155 and ECBD_2156) or (ECBD_0192 and ECBD_0193 and ECBD_0194 and ECBD_0195 and ECBD_0196).
- L-Alanine [periplasm] + ATP [cytosol] + H2O [cytosol] -> ADP [cytosol] + L-Alanine [cytosol] + H+ [cytosol] + Phosphate [cytosol]. L-alanine transport via ABC system (periplasm), encoded by ECBD_0287 and ECBD_0286 and ECBD_0284 and ECBD_0281 and ECBD_0285.
- L-Alanine [periplasm] + H+ [periplasm] <-> L-Alanine [cytosol] + H+ [cytosol]. L-alanine transport in via proton symport (periplasm), no gene assigned.
- L-Alanine [periplasm] + H+ [periplasm] -> L-Alanine [cytosol] + H+ [cytosol]. L-alanine transport in via proton symport (periplasm), encoded by ECBD_3821.
- L-Alanine [periplasm] + Sodium [periplasm] -> L-Alanine [cytosol] + Sodium [cytosol]. L-alanine transport in via sodium symport (periplasm), encoded by ECBD_3611.
- Allantoin [periplasm] + H+ [periplasm] <-> Allantoin [cytosol] + H+ [cytosol]. Allantoin transport in via proton symport (periplasm), encoded by ECBD_3147.
- D-Allose [periplasm] + ATP [cytosol] + H2O [cytosol] -> ADP [cytosol] + D-Allose [cytosol] + H+ [cytosol] + Phosphate [cytosol]. D-allose transport via ABC system (periplasm), encoded by ECBD_3943 and ECBD_3942 and ECBD_3944.
- Aerobactin [periplasm] + ATP [cytosol] + H2O [cytosol] -> ADP [cytosol] + Aerobactin [cytosol] + H+ [cytosol] + Phosphate [cytosol]. Aerobactin transport via ABC system (periplasm), encoded by ECBD_3465 and ECBD_3467 and ECBD_3466.
- Arbutin [periplasm] + Phosphoenolpyruvate [cytosol] -> Arbutin 6-phosphate [cytosol] + Pyruvate [cytosol]. Arbutin transport via PEP:Pyr PTS (periplasm), encoded by (ECBD_4310 and ECBD_1266 and ECBD_1265) or (ECBD_1010 and ECBD_1266 and ECBD_1265).
- L-Ascorbate [periplasm] + Phosphoenolpyruvate [cytosol] -> L-ascorbate-6-phosphate [cytosol] + Pyruvate [cytosol]. L-ascorbate transport via PEP:Pyr PTS (periplasm), encoded by ECBD_1266 and ECBD_1265 and ECBD_3839 and ECBD_3840 and ECBD_3841.
- L-Asparagine [periplasm] + ATP [cytosol] + H2O [cytosol] -> ADP [cytosol] + L-Asparagine [cytosol] + H+ [cytosol] + Phosphate [cytosol]. L-asparagine transport via ABC system (periplasm), no gene assigned.
- L-Asparagine [periplasm] + H+ [periplasm] <-> L-Asparagine [cytosol] + H+ [cytosol]. L-asparagine reversible transport via proton symport (periplasm), encoded by ECBD_2186.
- Arsenite [cytosol] + ATP [cytosol] + H2O [cytosol] -> ADP [cytosol] + Arsenite [periplasm] + H+ [cytosol] + Phosphate [cytosol]. Arsenite efflux via ATP hydrolysis (periplasm) (EC 3.6.3.16), encoded by ECBD_0238.
- L-Aspartate [periplasm] + ATP [cytosol] + H2O [cytosol] -> ADP [cytosol] + L-Aspartate [cytosol] + H+ [cytosol] + Phosphate [cytosol]. L-aspartate transport via ABC system (periplasm) (EC 3.6.3.21), encoded by ECBD_2996 and ECBD_2997 and ECBD_2998 and gltL.
- L-Aspartate [periplasm] + H+ [periplasm] <-> L-Aspartate [cytosol] + H+ [cytosol]. L-aspartate transport in via proton symport (periplasm), no gene assigned.
- L-Aspartate [periplasm] + 2 H+ [periplasm] -> L-Aspartate [cytosol] + 2 H+ [cytosol]. Aspartate transport via proton symport (2 H) (periplasm), encoded by ECBD_0211.
- L-Aspartate [periplasm] + 3 H+ [periplasm] -> L-Aspartate [cytosol] + 3 H+ [cytosol]. L-asparate transport via proton symport (3 H) (periplasm), encoded by ECBD_3893 or ECBD_3908.
- L-Aspartate [periplasm] + H+ [periplasm] -> L-Aspartate [cytosol] + H+ [cytosol]. L-aspartate transport in via proton symport (periplasm), encoded by ECBD_3955.
- Beta-Alanine [periplasm] + H+ [periplasm] -> Beta-Alanine [cytosol] + H+ [cytosol]. Beta-alanine transport in via proton symport (periplasm), encoded by ECBD_3821.
- Biotin [periplasm] + H+ [periplasm] -> Biotin [cytosol] + H+ [cytosol]. Biotin transport via proton symport (periplasm), no gene assigned.
- ATP [cytosol] + Cys Gly [periplasm] + H2O [cytosol] -> ADP [cytosol] + Cys Gly [cytosol] + H+ [cytosol] + Phosphate [cytosol]. L-Cysteinylglycine (Cys-Gly) transport via ABC system (periplasm), encoded by ECBD_0192 and ECBD_0193 and ECBD_0194 and ECBD_0195 and ECBD_0196.
- ATP [cytosol] + Butanesulfonate [periplasm] + H2O [cytosol] -> ADP [cytosol] + Butanesulfonate [cytosol] + H+ [cytosol] + Phosphate [cytosol]. Butanesulfonate transport via ABC system (periplasm), encoded by (ECBD_2659 and ECBD_2662 and ECBD_2661) or (ECBD_3296 and ECBD_3295 and ECBD_3294).
- Butyrate (n-C4:0) [periplasm] + H+ [periplasm] <-> Butyrate (n-C4:0) [cytosol] + H+ [cytosol]. Butyrate transport via proton symport, reversible (periplasm), encoded by ECBD_1436.
- ATP [cytosol] + Choline [periplasm] + H2O [cytosol] -> ADP [cytosol] + Choline [cytosol] + H+ [cytosol] + Phosphate [cytosol]. Choline transport via ABC system (periplasm), encoded by ECBD_1530 and ECBD_1529 and ECBD_1528 and ECBD_1527.
- Choline [periplasm] + H+ [periplasm] -> Choline [cytosol] + H+ [cytosol]. Choline transport via proton symport (periplasm), encoded by ECBD_3344 or yeaV.
- N,N'-diacetylchitobiose [periplasm] + Phosphoenolpyruvate [cytosol] -> Diacetylchitobiose-6-phosphate [cytosol] + Pyruvate [cytosol]. Chitobiose transport via PEP:Pyr PTS (periplasm), encoded by ECBD_1265.
- ATP [cytosol] + Cobinamide [periplasm] + H2O [cytosol] -> ADP [cytosol] + Cobinamide [cytosol] + H+ [cytosol] + Phosphate [cytosol]. Cobinamide transport via ABC system (uptake, periplasm) (EC 3.6.3.33), encoded by ECBD_1934 and ECBD_1936 and ECBD_3460.
- ATP [cytosol] + Cob(I)alamin [periplasm] + H2O [cytosol] -> ADP [cytosol] + Cob(I)alamin [cytosol] + H+ [cytosol] + Phosphate [cytosol]. Cob(1)alamin transport via ABC system (periplasm) (EC 3.6.3.33), encoded by ECBD_1934 and ECBD_1936 and ECBD_3460.
- CO2 [periplasm] <-> CO2 [cytosol]. CO2 transporter via diffusion (periplasm), spontaneous (no gene).
- Cyanate [periplasm] + H+ [periplasm] -> Cyanate [cytosol] + H+ [cytosol]. Cyanate transport via proton symport (periplasm), encoded by ECBD_3316.
- ATP [cytosol] + Coprogen [periplasm] + H2O [cytosol] -> ADP [cytosol] + Coprogen [cytosol] + H+ [cytosol] + Phosphate [cytosol]. Coprogen transport via ABC system (periplasm), encoded by ECBD_3465 and ECBD_3467 and ECBD_3466.
- ATP [cytosol] + D-Cysteine [periplasm] + H2O [cytosol] -> ADP [cytosol] + D-Cysteine [cytosol] + H+ [cytosol] + Phosphate [cytosol]. D-cysteine uptake via ABC system (periplasm), no gene assigned.
- Cytidine [periplasm] + H+ [periplasm] -> Cytidine [cytosol] + H+ [cytosol]. Cytidine transport in via proton symport (periplasm), encoded by ECBD_1280 or nupG.
- ATP [cytosol] + L-Carnitine [periplasm] + H2O [cytosol] -> ADP [cytosol] + L-Carnitine [cytosol] + H+ [cytosol] + Phosphate [cytosol]. L-carnitine transport via ABC system (periplasm), encoded by ECBD_1042 and ECBD_1041 and ECBD_1040.
- L-Carnitine [periplasm] + H+ [periplasm] <-> L-Carnitine [cytosol] + H+ [cytosol]. L-carnitine outward transport (H+ antiport), encoded by ECBD_3920.
- L-Carnitine [periplasm] + Gamma-butyrobetaine [cytosol] -> L-Carnitine [cytosol] + Gamma-butyrobetaine [periplasm]. Carnitine/butyrobetaine antiporter (periplasm), encoded by ECBD_3575.
- H+ [periplasm] + D-Lactate [periplasm] <-> H+ [cytosol] + D-Lactate [cytosol]. D-lactate transport via proton symport (periplasm), encoded by ECBD_0122 or ECBD_0764.
- Cytosine [periplasm] + H+ [periplasm] -> Cytosine [cytosol] + H+ [cytosol]. Cytosine transport in via proton symport (periplasm), encoded by ECBD_3321.
- Deoxyadenosine [periplasm] + H+ [periplasm] -> Deoxyadenosine [cytosol] + H+ [cytosol]. Deoxyadenosine transport in via proton symport (periplasm), encoded by nupG or ECBD_1280.
- ATP [cytosol] + Crotonobetaine [periplasm] + H2O [cytosol] -> ADP [cytosol] + Crotonobetaine [cytosol] + H+ [cytosol] + Phosphate [cytosol]. Crotonobetaine transport via ABC system (periplasm), encoded by ECBD_1042 and ECBD_1041 and ECBD_1040.
- Crotonobetaine [periplasm] + H+ [periplasm] <-> Crotonobetaine [cytosol] + H+ [cytosol]. Cronobetaine outward transport (H+ antiport), encoded by ECBD_3920.
- D-Alanine [periplasm] + H+ [periplasm] -> D-Alanine [cytosol] + H+ [cytosol]. D-alanine transport in via proton symport (periplasm), encoded by ECBD_3821.
- Meso-2,6-Diaminoheptanedioate [periplasm] + ATP [cytosol] + H2O [cytosol] -> Meso-2,6-Diaminoheptanedioate [cytosol] + ADP [cytosol] + H+ [cytosol] + Phosphate [cytosol]. M-diaminopimelic acid ABC transport (periplasm), no gene assigned.
- Deoxycytidine [periplasm] + H+ [periplasm] -> Deoxycytidine [cytosol] + H+ [cytosol]. Deoxycytidine transport in via proton symport (periplasm), encoded by ECBD_1280 or nupG.
- 2-Dehydro-3-deoxy-D-gluconate [periplasm] + H+ [periplasm] <-> 2-Dehydro-3-deoxy-D-gluconate [cytosol] + H+ [cytosol]. 2-dehydro-3-deoxy-D-gluconate transport via proton symport, reversible (periplasm), encoded by ECBD_4114.
- Deoxyguanosine [periplasm] + H+ [periplasm] -> Deoxyguanosine [cytosol] + H+ [cytosol]. Deoxyguanosine transport in via proton symport (periplasm), encoded by nupG.
- Dimethyl sulfoxide [periplasm] <-> Dimethyl sulfoxide [cytosol]. Dimethyl sulfoxide transport via diffusion (periplasm), spontaneous (no gene).
- Dihydroxyacetone [periplasm] <-> Dihydroxyacetone [cytosol]. Dihydroxyacetone transport via facilitated diffusion (periplasm), no gene assigned.
- Ethanolamine [periplasm] + H+ [periplasm] -> Ethanolamine [cytosol] + H+ [cytosol]. Ethanolamine transport in via proton symport, no gene assigned.
- ATP [cytosol] + Ethanesulfonate [periplasm] + H2O [cytosol] -> ADP [cytosol] + Ethanesulfonate [cytosol] + H+ [cytosol] + Phosphate [cytosol]. Ethanesulfonate transport via ABC system (periplasm), encoded by ECBD_2659 and ECBD_2662 and ECBD_2661.
- Ethanol [periplasm] <-> Ethanol [cytosol]. Ethanol reversible transport via diffusion (periplasm), spontaneous (no gene).
- Deoxyinosine [periplasm] + H+ [periplasm] -> Deoxyinosine [cytosol] + H+ [cytosol]. Deoxyinosine transport in via proton symport (periplasm), encoded by nupG.
- D-Fructose 6-phosphate [periplasm] + 2 Phosphate [cytosol] -> D-Fructose 6-phosphate [cytosol] + 2 Phosphate [periplasm]. Fructose-6-phosphate transport via phosphate antiport (periplasm), encoded by ECBD_0037.
- Formaldehyde [periplasm] <-> Formaldehyde [cytosol]. Formaldehyde transport via diffusion (periplasm), spontaneous (no gene).
- Enterochelin [cytosol] + H+ [periplasm] -> Enterochelin [periplasm] + H+ [cytosol]. Enterochelin transport (secretion), encoded by ECBD_3064.
- Fructoselysine [periplasm] + H+ [periplasm] -> Fructoselysine [cytosol] + H+ [cytosol]. Fructoselysine transport via proton symport (periplasm), encoded by ECBD_0378.
- D-Fructuronate [periplasm] + H+ [periplasm] <-> D-Fructuronate [cytosol] + H+ [cytosol]. D-fructuronate transport via proton symport, reversible (periplasm), encoded by ECBD_3714.
- D-Fructose [periplasm] + Phosphoenolpyruvate [cytosol] -> D-Fructose 6-phosphate [cytosol] + Pyruvate [cytosol]. Fructose transport via PEP:Pyr PTS (f6p generating) (periplasm), encoded by ECBD_1824 and ECBD_1823 and ECBD_1822 and ECBD_1266 and ECBD_1265.
- D-Fructose [periplasm] + Phosphoenolpyruvate [cytosol] -> D-Fructose 1-phosphate [cytosol] + Pyruvate [cytosol]. D-fructose transport via PEP:Pyr PTS (periplasm), encoded by ECBD_1491 and ECBD_1489 and ECBD_1266 and ECBD_1265.
- Fumarate [periplasm] + 2 H+ [periplasm] -> Fumarate [cytosol] + 2 H+ [cytosol]. Fumarate transport via proton symport (2 H) (periplasm), encoded by ECBD_0211.
- Fumarate [periplasm] + 3 H+ [periplasm] -> Fumarate [cytosol] + 3 H+ [cytosol]. Fumarate transport via proton symport (3 H) (periplasm), encoded by ECBD_3893 or ECBD_3908 or ECBD_3029.
- Galactitol [periplasm] + Phosphoenolpyruvate [cytosol] -> Galactitol 1-phosphate [cytosol] + Pyruvate [cytosol]. Galactitol transport via PEP:Pyr PTS (periplasm), encoded by ECBD_1563 and ECBD_1564 and ECBD_1565 and ECBD_1266 and ECBD_1265.
- D-Galacturonate [periplasm] + H+ [periplasm] <-> D-Galacturonate [cytosol] + H+ [cytosol]. D-galacturonate transport via proton symport, reversible (periplasm), encoded by ECBD_0647.
- ATP [cytosol] + D-Galactose [periplasm] + H2O [cytosol] -> ADP [cytosol] + D-Galactose [cytosol] + H+ [cytosol] + Phosphate [cytosol]. D-galactose transport via ABC system (periplasm) (EC 3.6.3.17), encoded by (ECBD_1509 and mglB and ECBD_1510) or (ECBD_3803 and ECBD_3806 and ECBD_3805 and ECBD_3804).
- D-Galactose [periplasm] + H+ [periplasm] -> D-Galactose [cytosol] + H+ [cytosol]. D-galactose transport in via proton symport (periplasm), encoded by ECBD_0797.
- D-Glucosamine 6-phosphate [periplasm] + 2 Phosphate [cytosol] -> D-Glucosamine 6-phosphate [cytosol] + 2 Phosphate [periplasm]. D-Glucosamine 6-phosphate transport via phosphate antiport (periplasm), encoded by ECBD_0037.
- H+ [periplasm] + D-Serine [periplasm] -> H+ [cytosol] + D-Serine [cytosol]. D-serine transport in via proton symport (periplasm), encoded by ECBD_3821.
- D-Glucosamine [periplasm] + Phosphoenolpyruvate [cytosol] -> D-Glucosamine 6-phosphate [cytosol] + Pyruvate [cytosol]. D-glucosamine transport via PEP:Pyr PTS (periplasm), encoded by ECBD_1824 and ECBD_1823 and ECBD_1822 and ECBD_1266 and ECBD_1265.
- ATP [cytosol] + Sn-Glycero-3-phosphocholine [periplasm] + H2O [cytosol] -> ADP [cytosol] + Sn-Glycero-3-phosphocholine [cytosol] + H+ [cytosol] + Phosphate [cytosol]. Sn-glycerol-3-phosphocholine transport via ABC system (periplasm), encoded by ECBD_0289 and ECBD_0288 and ECBD_0291 and ECBD_0290.
- ATP [cytosol] + Sn-Glycero-3-phosphoethanolamine [periplasm] + H2O [cytosol] -> ADP [cytosol] + Sn-Glycero-3-phosphoethanolamine [cytosol] + H+ [cytosol] + Phosphate [cytosol]. Sn-glycerol-3-phosphoethanolamine transport via ABC system (periplasm), encoded by ECBD_0289 and ECBD_0288 and ECBD_0291 and ECBD_0290.
- ATP [cytosol] + Glycerophosphoglycerol [periplasm] + H2O [cytosol] -> ADP [cytosol] + Glycerophosphoglycerol [cytosol] + H+ [cytosol] + Phosphate [cytosol]. Sn-glycerol-3-phosphoglycerol transport via ABC system (periplasm), encoded by ECBD_0289 and ECBD_0288 and ECBD_0291 and ECBD_0290.
- ATP [cytosol] + Sn-Glycero-3-phospho-1-inositol [periplasm] + H2O [cytosol] -> ADP [cytosol] + Sn-Glycero-3-phospho-1-inositol [cytosol] + H+ [cytosol] + Phosphate [cytosol]. Sn-glycerol-3-phosphoethanolamine transport via ABC system (periplasm), encoded by ECBD_0289 and ECBD_0288 and ECBD_0291 and ECBD_0290.
- ATP [cytosol] + Glycerophosphoserine [periplasm] + H2O [cytosol] -> ADP [cytosol] + Glycerophosphoserine [cytosol] + H+ [cytosol] + Phosphate [cytosol]. Sn-glycerol-3-phosphoserine transport via ABC system (periplasm), encoded by ECBD_0289 and ECBD_0288 and ECBD_0291 and ECBD_0290.
- D-Glucose 6-phosphate [periplasm] + 2 Phosphate [cytosol] -> D-Glucose 6-phosphate [cytosol] + 2 Phosphate [periplasm]. Glucose-6-phosphate transport via phosphate antiport (periplasm), encoded by ECBD_0037.
- D-Gluconate [periplasm] + H+ [periplasm] <-> D-Gluconate [cytosol] + H+ [cytosol]. D-gluconate transport via proton symport, reversible (periplasm), encoded by ECBD_3714 or ECBD_0307 or ECBD_0330 or ECBD_3771.
- D-Glucarate [periplasm] + H+ [periplasm] <-> D-Glucarate [cytosol] + H+ [cytosol]. D-glucarate transport via proton symport, reversible (periplasm), encoded by ECBD_0615 or ECBD_0940.
- L-Galactonate [periplasm] + H+ [periplasm] -> L-Galactonate [cytosol] + H+ [cytosol]. L-galactonate transport via proton symport (periplasm), encoded by ECBD_3663.
- D-Galactonate [periplasm] + H+ [periplasm] -> D-Galactonate [cytosol] + H+ [cytosol]. D-galactonate transport via proton symport (periplasm), encoded by ECBD_0012.
- D-Galactarate [periplasm] + H+ [periplasm] <-> D-Galactarate [cytosol] + H+ [cytosol]. D-galactarte transport via proton symport, reversible (periplasm), encoded by ECBD_0940 or ECBD_0615.
- D-Glucuronate [periplasm] + H+ [periplasm] <-> D-Glucuronate [cytosol] + H+ [cytosol]. D-glucuronate transport via proton symport, reversible (periplasm), encoded by ECBD_4114 or ECBD_0647.
- ATP [cytosol] + D-Glucose [periplasm] + H2O [cytosol] -> ADP [cytosol] + D-Glucose [cytosol] + H+ [cytosol] + Phosphate [cytosol]. D-glucose transport via ABC system (periplasm) (EC 3.6.3.17), encoded by ECBD_1509 and mglB and ECBD_1510.
- D-Glucose [periplasm] + Phosphoenolpyruvate [cytosol] -> D-Glucose 6-phosphate [cytosol] + Pyruvate [cytosol]. D-glucose transport via PEP:Pyr PTS (periplasm), encoded by (ECBD_1264 and ECBD_2024 and ECBD_1266 and ECBD_1265) or (ECBD_1264 and ECBD_2500 and ECBD_1266 and ECBD_1265) or (ECBD_1824 and ECBD_1823 and ECBD_1822 and ECBD_1266 and ECBD_1265).
- D-Glucose [periplasm] + H+ [periplasm] -> D-Glucose [cytosol] + H+ [cytosol]. D-glucose transport in via proton symport (periplasm), encoded by ECBD_0797.
- ATP [cytosol] + L-Glutamine [periplasm] + H2O [cytosol] -> ADP [cytosol] + L-Glutamine [cytosol] + H+ [cytosol] + Phosphate [cytosol]. L-glutamine transport via ABC system (periplasm) (EC 3.6.3.21), encoded by ECBD_2812 and ECBD_2813 and ECBD_2814.
- ATP [cytosol] + L-Glutamate [periplasm] + H2O [cytosol] -> ADP [cytosol] + L-Glutamate [cytosol] + H+ [cytosol] + Phosphate [cytosol]. L-glutamate transport via ABC system (periplasm) (EC 3.6.3.21), encoded by ECBD_2996 and ECBD_2997 and ECBD_2998 and gltL.
- 4-Aminobutanoate [cytosol] + L-Glutamate [periplasm] <-> 4-Aminobutanoate [periplasm] + L-Glutamate [cytosol]. 4-aminobutyrate/glutamate antiport (periplasm), encoded by ECBD_2147.
- 4-Aminobutanoate [periplasm] + H+ [periplasm] -> 4-Aminobutanoate [cytosol] + H+ [cytosol]. 4-aminobutyrate transport in via proton symport (periplasm), encoded by ECBD_1056.
- L-Glutamate [periplasm] + H+ [periplasm] <-> L-Glutamate [cytosol] + H+ [cytosol]. L-glutamate transport via proton symport, reversible (periplasm), encoded by ECBD_3955.
- L-Glutamate [periplasm] + Sodium [periplasm] -> L-Glutamate [cytosol] + Sodium [cytosol]. Na+/glutamate symport (periplasm), encoded by ECBD_0071.
- D-Glyceraldehyde [periplasm] <-> D-Glyceraldehyde [cytosol]. Glyceraldehyde facilitated diffusion (periplasm), encoded by ECBD_4097.
- ATP [cytosol] + Glycine betaine [periplasm] + H2O [cytosol] -> ADP [cytosol] + Glycine betaine [cytosol] + H+ [cytosol] + Phosphate [cytosol]. Glycine betaine transport via ABC system (periplasm), encoded by ECBD_1530 and ECBD_1529 and ECBD_1528 and ECBD_1527.
- Glycine betaine [periplasm] + H+ [periplasm] -> Glycine betaine [cytosol] + H+ [cytosol]. Glycine betaine transport via proton symport (periplasm), encoded by yeaV or ECBD_3920.
- ATP [cytosol] + Glycerol 2-phosphate [periplasm] + H2O [cytosol] -> ADP [cytosol] + Glycerol 2-phosphate [cytosol] + H+ [cytosol] + Phosphate [cytosol]. Sn-Glycerol 2-phosphate transport via ABC system (periplasm), encoded by ECBD_0289 and ECBD_0288 and ECBD_0291 and ECBD_0290.
- ATP [cytosol] + Glycerol 3-phosphate [periplasm] + H2O [cytosol] -> ADP [cytosol] + Glycerol 3-phosphate [cytosol] + H+ [cytosol] + Phosphate [cytosol]. Sn-Glycerol 3-phosphate transport via ABC system (periplasm) (EC 3.6.3.20), encoded by ECBD_0289 and ECBD_0288 and ECBD_0291 and ECBD_0290.
- Glycerol 3-phosphate [periplasm] + Phosphate [cytosol] -> Glycerol 3-phosphate [cytosol] + Phosphate [periplasm]. Glycerol-3-phosphate : phosphate antiporter (periplasm), encoded by ECBD_1420.
- Guanosine [periplasm] + H+ [periplasm] -> Guanosine [cytosol] + H+ [cytosol]. Guanosine transport in via proton symport (periplasm), encoded by nupG.
- (R)-Glycerate [periplasm] + H+ [periplasm] <-> (R)-Glycerate [cytosol] + H+ [cytosol]. D-glycerate transport via proton symport, reversible (periplasm), encoded by ECBD_0940 or ECBD_0615.
- Deoxyuridine [periplasm] + H+ [periplasm] -> Deoxyuridine [cytosol] + H+ [cytosol]. Deoxyuridine transport in via proton symport (periplasm), encoded by nupG or ECBD_1280.
- Glycolate [periplasm] + H+ [periplasm] <-> Glycolate [cytosol] + H+ [cytosol]. Glycolate transport via proton symport, reversible (periplasm), encoded by ECBD_0122 or ECBD_0764.
- Glycolate [periplasm] + Sodium [periplasm] -> Glycolate [cytosol] + Sodium [cytosol]. Glycolate transport via sodium symport (periplasm), encoded by ECBD_3965.
- Glycerol [cytosol] <-> Glycerol [periplasm]. Glycerol transport via channel (periplasm), encoded by ECBD_4097 (can also be spontaneous).
- Glycine [periplasm] + H+ [periplasm] -> Glycine [cytosol] + H+ [cytosol]. Glycine transport in via proton symport (periplasm), encoded by ECBD_3821 or yeaV.
- Glycine [periplasm] + H+ [periplasm] <-> Glycine [cytosol] + H+ [cytosol]. Glycine transport in via proton symport (periplasm), no gene assigned.
- Guanine [periplasm] + H+ [periplasm] -> Guanine [cytosol] + H+ [cytosol]. Guanine transport in via proton symport (periplasm), encoded by ECBD_0070.
- Guanine [periplasm] <-> Guanine [cytosol]. Guanine transport via diffusion (periplasm), no gene assigned.
- Glycine [periplasm] + Sodium [periplasm] -> Glycine [cytosol] + Sodium [cytosol]. Glycine transport in via sodium symport (periplasm), encoded by ECBD_3611.
- H2O [periplasm] <-> H2O [cytosol]. H2O transport via diffusion (periplasm), encoded by ECBD_2719 (can also be spontaneous).
- Hydrogen [periplasm] <-> Hydrogen [cytosol]. Hydrogen transport diffusion (periplasm), spontaneous (no gene).
- Hydrogen sulfide [cytosol] -> Hydrogen sulfide [periplasm]. H2s transport (periplasm), spontaneous (no gene).
- 3-hydroxycinnamic acid [periplasm] + H+ [periplasm] <-> 3-hydroxycinnamic acid [cytosol] + H+ [cytosol]. 3-hydroxycinnamic acid transport via proton symport, reversible (periplasm), encoded by ECBD_3304.
- Hypoxanthine [periplasm] <-> Hypoxanthine [cytosol]. Hypoxanthine transport (periplasm), no gene assigned.
- H+ [periplasm] + Hexanoate (n-C6:0) [periplasm] <-> H+ [cytosol] + Hexanoate (n-C6:0) [cytosol]. Hexanoate transport via proton symport, reversible (periplasm), encoded by ECBD_1436.
- H+ [periplasm] + L-Idonate [periplasm] <-> H+ [cytosol] + L-Idonate [cytosol]. L-idonate transport via proton symport, reversible (periplasm) (EC 3.6.3), encoded by ECBD_3771.
- ATP [cytosol] + H2O [cytosol] + L-Histidine [periplasm] -> ADP [cytosol] + H+ [cytosol] + L-Histidine [cytosol] + Phosphate [cytosol]. L-histidine transport via ABC system (periplasm) (EC 3.6.3.21), encoded by ECBD_1350 and ECBD_1352 and ECBD_1353 and ECBD_1351.
- H+ [periplasm] + L-Histidine [periplasm] <-> H+ [cytosol] + L-Histidine [cytosol]. L-histidine reversible transport via proton symport (periplasm), encoded by ECBD_3507.
- ATP [cytosol] + H2O [cytosol] + L-Isoleucine [periplasm] -> ADP [cytosol] + H+ [cytosol] + L-Isoleucine [cytosol] + Phosphate [cytosol]. L-isoleucine transport via ABC system (periplasm), encoded by ECBD_0287 and ECBD_0286 and ECBD_0284 and ECBD_0281 and ECBD_0285.
- H+ [periplasm] + L-Isoleucine [periplasm] <-> H+ [cytosol] + L-Isoleucine [cytosol]. L-isoleucine reversible transport via proton symport (periplasm), encoded by ECBD_3260.
- H+ [periplasm] + Indole [periplasm] <-> H+ [cytosol] + Indole [cytosol]. Indole transport via proton symport, reversible (periplasm), encoded by ECBD_0579.
- H+ [periplasm] + L-Homoserine [cytosol] -> H+ [cytosol] + L-Homoserine [periplasm]. L-homoserineserine efflux via proton symport, encoded by ECBD_2810 or ECBD_4214.
- 3-(3-hydroxy-phenyl)propionate [periplasm] + H+ [periplasm] <-> 3-(3-hydroxy-phenyl)propionate [cytosol] + H+ [cytosol]. 3-(3-hydroxyphenyl)propionate transport via proton symport, reversible (periplasm), encoded by ECBD_3304.
- Myo-Inositol [periplasm] + Sodium [periplasm] -> Myo-Inositol [cytosol] + Sodium [cytosol]. Na+/myo-inositol symporter (periplasm), encoded by ECBD_0023.

Subsystem: Transport, Inner Membrane